# C1y-C1z:*-C1a:C1a+C5x+O2x-C1a+C5x+O2x
KEGG reaction class RC03148 (atom-type changes at the reaction centre, the different atoms and the matched atoms)

[Substrate-product pairs]
- dTDP-4-oxo-5-C-methyl-L-rhamnose / dTDP-4-oxo-6-deoxy-D-allose

[Reactions]
- S-Adenosyl-L-methionine + dTDP-4-oxo-6-deoxy-D-allose <=> S-Adenosyl-L-homocysteine + dTDP-4-oxo-5-C-methyl-L-rhamnose (R11020)

[Pathways]
- Polyketide sugar unit biosynthesis (rn00523)
- Metabolic pathways (rn01100)
- Biosynthesis of secondary metabolites (rn01110)
- Biosynthesis of nucleotide sugars (rn01250)

[Orthologs]
- C-methyltransferase [EC:2.1.1.-] (K12710)
